Category: Defensins, beta
Organism: Homo sapiens
Source: HGNC, mainclass

Members (35):
DEFB1, DEFB103B, DEFB104A, DEFB105A, DEFB106B, DEFB107B, DEFB108A, DEFB108B, DEFB109B, DEFB110, DEFB112, DEFB113, DEFB114, DEFB115, DEFB116, DEFB118, DEFB119, DEFB121, DEFB123, DEFB124, DEFB125, DEFB126, DEFB127, DEFB128, DEFB129, DEFB130A, DEFB130B, DEFB131A, DEFB131B, DEFB132, DEFB133, DEFB134, DEFB135, DEFB136, DEFB4A